BAD:BCL-2 complex
Organism: Rattus norvegicus
Complex Portal accession: CPX-2020
Also called: BAD:BCL-2; BCL-2:BAD; BCL2:BAD
Assembly: Heterodimer

BH3 domain-containing BAD interacts with and inhibits anti-apoptotic BCL-2. Acts to prevent BCl-2 from sequestering BID and other pro-apoptotic molecules.

Gene Ontology: positive regulation of apoptotic process (GO:0043065); BAD-BCL-2 complex (GO:0097138)

Components:
1. Bad (Bcl2-associated agonist of cell death, UniProt O35147), 1 copy
2. Bcl2 (Apoptosis regulator Bcl-2, UniProt P49950), 1 copy

Evidence: biological system reconstruction evidence based on orthology evidence used in manual assertion (ECO:0005544)
References: PMID 14634621